Organism: Homo sapiens
Source: HGNC, mainclass

Members (3):
PTPRD, PTPRF, PTPRS

Category: LAR protein receptor tyrosine phosphatase family